# 7-epi-alpha-eudesmol synthase
KEGG ortholog K28674
EC: 4.2.3.169
